Pathway figure: Crosstalk between cell metabolism and epigenetics
Paper: Epigenetics and Cellular Metabolism. Wenyi Xu, et al. Genet Epigenet. 2016;8:43-51. PMC5038610, F2
Possible Homo sapiens genes, matched automatically to the figure's text: OGT, KDM1A

Caption: Crosstalk between cell metabolism and epigenetics. As glucose comes into glycolytic reactions, a minor portion involves in hexosamine biosynthetic pathway to produce GlcNAc, which can act as the substrate for histone GlcNAcylation by O-GlcNAc transferase. The majority of glucose is converted to acetyl-CoA and passed into TCA cycle with the alteration of NAD+/NADH pair. NAD+ is a key cofactor for reactions catalyzed by sirtuins. Acetyl-CoA is used as an acetyl group donor for histone acetylation catalyzed by HATs. Other intermediates from TCA cycle, such as α-KG, can function as cofactors for DNA and histone demethylation reactions by TET proteins and JHDM, respectively. Lysine-specific demethylase 1 (LSD1) is proposed to catalyze demethylation using FAD.
